A KEGG ortholog group

[Diseases]
* Early infantile epileptic encephalopathy (H00606)

[Functional classification]
* KEGG Orthology (KO) > Brite Hierarchies > Protein families: genetic information processing > Membrane trafficking
* Membrane trafficking > Endoplasmic reticulum (ER) - Golgi transport > Others > Others

This ortholog is lipid intermediate transporter.
KEGG ortholog K21848
Symbol: ARV1

[Genes in model organisms]
* Homo sapiens (human): ARV1
* Mus musculus (house mouse): Arv1
* Drosophila melanogaster (fruit fly): Arv1
* Caenorhabditis elegans (nematode): arv-1
* Saccharomyces cerevisiae (budding yeast): ARV1
* Arabidopsis thaliana (thale cress): ARV1, ARV2
* Rattus norvegicus (rat): Arv1
* Danio rerio (zebrafish): arv1
* Schizosaccharomyces pombe (fission yeast): arv1
* Oryza sativa japonica (Japanese rice): 4334334

[Cross-references]
* COG: COG5254
* GO: 0015248
* TC: 9.A.19.1

[References]
* Tinkelenberg AH et al. Mutations in yeast ARV1 alter intracellular sterol distribution and are complemented by human ARV1. J Biol Chem 275:40667-70 (2000) doi:10.1074/jbc.C000710200
